# FNAITP
Organism: Homo sapiens
Source: DisGeNet, disease

Members (6):
1. CD109, GP1BA, GP1BB, ITGA2, ITGA2B, ITGB3